lolitrem E (cpd32238) in ModelSEED biochemistry

formula C42H57NO7, charge 0, mass 687.915; SMILES CC(C)=CCOC(C)(C)[C@H]1O[C@H]2CC[C@]3(C)[C@@]4(C)c5[nH]c6ccc7c(c6c5C[C@@H]4CC[C@@]3(O)C23OC3C1O)CC1C(C7=O)C(C)(C)OC1(C)C; InChIKey XERCMAQJPCQQAO-ZQTVSYDPSA-N

MetaCyc CPD-17203

Formed in:
- DMAPP + lolitriol <=> PPi + lolitrem E (rxn47823)
- 3 O2 + 3 Reduced flavin + 20,21-diprenylterpendole J <=> 4 H2O + 3 H+ + 3 Flavin + lolitrem E (rxn48001)
Consumed in:
- O2 + Reduced flavin + lolitrem E <=> 2 H2O + H+ + Flavin + lolitrem B (rxn48133)